Ortholog: centriole, cilia and spindle-associated protein
KEGG ortholog K16454
Symbol: CCSAP

[Functional classification]
* KEGG Orthology (KO) > Brite Hierarchies > Protein families: genetic information processing > Chromosome and associated proteins
* Chromosome and associated proteins > Eukaryotic type > Centrosome formation proteins > Centriole proteins
* Chromosome and associated proteins > Eukaryotic type > Centrosome formation proteins > Spindle formation proteins

[Genes in model organisms]
* Homo sapiens (human): CCSAP
* Mus musculus (house mouse): Ccsap
* Rattus norvegicus (rat): Ccsap
* Danio rerio (zebrafish): ccsapb, ccsapa

[References]
* Backer CB et al. CSAP localizes to polyglutamylated microtubules and promotes proper cilia function and zebrafish development. Mol Biol Cell 23:2122-30 (2012) doi:10.1091/mbc.E11-11-0931
